Organisms with evidence: Bacillus subtilis, Arabidopsis thaliana, Hordeum vulgare, Escherichia coli str. K-12 substr. MG1655, Sinorhizobium meliloti 1021, Homo sapiens, Aspergillus fumigatus A1163, Spinacia oleracea
Source: MetaCyc

Reactions in order:
1. choline + NAD+ => betaine aldehyde + NADH + H+ (EC 1.1.1.-)
   enzyme: choline dehydrogenase [Bacillus subtilis], encoded by gbsB (BSU31050)
2. betaine aldehyde + NAD+ + H2O <=> 2 H+ + glycine betaine + NADH (EC 1.2.1.8)
   enzyme: betaine aldehyde dehydrogenase [Arabidopsis thaliana], encoded by ALDH10A9 (At3g48170); located in peroxisome
   enzyme: betaine aldehyde dehydrogenase [Hordeum vulgare], encoded by BADH (Q40024)
   enzyme: betaine aldehyde dehydrogenase [Escherichia coli], encoded by betB (b0312); activated by K+; inhibited by choline (competitive), acetaldehyde (competitive), phenylacetaldehyde (competitive), benzaldehyde (competitive), 3-methylbutanal (competitive), D-glyceraldehyde (competitive), N-dimethylethanolamine (competitive), p-chloromercuribenzoate, N-monomethylethanolamine (competitive), trimethylacetaldehyde (competitive), butyrylcholine (competitive), tetramethylammonium (competitive), Zn2+, Hg2+; located in cytosol
   enzyme: betaine aldehyde dehydrogenase [Sinorhizobium meliloti], encoded by betB (R00948)
   enzyme: betaine aldehyde dehydrogenase [Homo sapiens], encoded by ALDH7A1 (P49419)
   enzyme: betaine aldehyde dehydrogenase, gene not recorded
   enzyme: betaine aldehyde dehydrogenase [Bacillus subtilis], encoded by gbsA (BSU31060); cofactors: NADP+, NAD+; activated by K+ (allosteric), L-proline (allosteric), glycine betaine (allosteric)
   enzyme: betaine aldehyde dehydrogenase [Aspergillus fumigatus A1163], encoded by BADH (B0YA56); located in cytosol
   enzyme: betaine aldehyde dehydrogenase [Spinacia oleracea], encoded by gbsA

Genes (6): gbsB, ALDH10A9, BADH, betB, ALDH7A1, gbsA

The pathway described above is: glycine betaine biosynthesis II (Gram-positive bacteria)

Identifier: PWY-3722
Pathway class: Betaine Biosynthesis
Expected taxonomic range: Bacillota
